Automatic matches of the figure's words to Homo sapiens gene names (unchecked): VEGFB, VEGFA, VEGFC, DLL4, PTEN, PDK1, NRP1, SMAD2, SMAD3, TSC2, TSC1, MTOR, BAD

Caption: Overview of the VEGF/VEGFR signaling pathway and DLL-4/Notch signaling pathway in endothelial cells. Vascular endothelial growth factor receptor (VEGFR) exists in 3 subtypes, including VEGFR-1 (encoded by FLT-1), -2 (encoded by FLK-1), and -3 (encoded by FLT-4), which can be activated by different vascular endothelial growth factor (VEGF) family ligands, and a soluble form of VEGFR-1 (sVEGFR-1) can be used as a potent antiangiogenic factor to sequester VEGF-A. Among all the ligands, the ligand VEGF-A is a major regulator of the activation of VEGFR-2 autophosphorylation. Downstream signaling is triggered by phosphorylated VEGFR, such as the phospholipase-Cγ (PLCγ) and PI3K-AKT pathways, determining cell proliferation and migration, tubule formation, and vascular permeability. In addition, VEGFR-2- and -3-mediated signals also induce the expression of delta-like ligand 4 (DLL-4) in endothelial cells to activate Notch signal transduction on adjacent endothelial cells. The activation of Notch signaling upregulates the expression of VEGFR-1 and sVEGFR-1 and downregulates the expression of VEGFR-2, VEGFR-3, and neuropilin-1 (Nrp1), repressing the function of VEGFR-2, inhibiting the tip cell phenotype and inducing the stalk cell phenotype. The downregulation of Nrp1 relieves its inhibition on Smad2/3 and can promote the differentiation of endothelial cells into stalk cells. Additionally, Notch signaling also affects the expression of Jagged-1 in the stalk cell, which can compete with DLL-4 for binding to the Notch receptor and inhibit Notch signaling in tip cells. AKT, V-Akt Murine Thymoma Viral Oncogene Homolog; ALK, activin receptor-like kinase; BAD, BCL2 associated agonist of cell death; CSL, CBFl/Suppressor of Hairless/Lag-1; MAPK, mitogen-activated protein kinase; MEK, Mitogen-activated protein kinase kinase; mTOR, mammalian target of rapamycin; NICD, Notch intracellular domain; PDK1, phosphoinositide-dependent kinase-1; PI3K, phosphatidylinositol-3-kinase; PIP3, phosphatidylinositol-3,4,5-trisphosphate; PKC, protein kinase C; PTEN, phosphatase and tensin homolog; Raf, RAF proto-oncogene serine/threonine-protein kinase; TSC1/2, tuberous sclerosis proteins 1/2. +, represents promotion; –, represents inhibition.
Paper: Placental Angiogenesis in Mammals: A Review of the Regulatory Effects of Signaling Pathways and Functional Nutrients. Zihao Huang, et al. Adv Nutr. 2021 Nov;12(6):2415-2434. PMC8634476, F1
Pathway figure: Placental Angiogenesis in Mammals: A Review of the Regulatory Effects of Signaling Pathways and Functional Nutrients
